shikimate in an organism that the file does not name
Subsystem of OptFlux repository model iJK849, a genome-scale metabolic model of an organism that the file does not name. It holds 2 reactions.

reaction | equation | compartment | EC | gene rule | PMID
3-deoxy-7-phosphoheptulonate synthase | pep + e4p + H2O -> d3da + Phosphate | cytosol | - | - | -
3-phosphoshikimate 1-carboxyvinyltransferase | pep + shik3p <-> Phosphate + c3pshik | cytosol | - | - | -